MNXR203351: 4'-phospho-dehydrooxetanocin synthase

Reaction: 5'-deoxyadenosine (MNXM1103313) + 4'-phospho-dehydrooxetanocin (MNXM1411881) + H(+) (MNXM1) + L-methionine (MNXM738804) = S-adenosyl-L-methionine (MNXM1363767) + dAMP (MNXM432)
Mass and charge balanced.
Compounds:
- 5'-deoxyadenosine (MNXM1103313; chebi:17319), C10H13N5O3, charge 0, SMILES C[C@H]1O[C@@H](N2C=NC3=C2N=CN=C3N)[C@H](O)[C@@H]1O
- 4'-phospho-dehydrooxetanocin (MNXM1411881; chebi:231877), C10H10N5O6P, charge -2, SMILES NC1=NC=NC2=C1N=CN2[C@@H]1O[C@H](COP(=O)([O-])[O-])[C@H]1C=O
- H(+) (MNXM1; mnx:PROTON), H, charge 1, SMILES [H+]
- L-methionine (MNXM738804; chebi:57844), C5H11NO2S, charge 0, SMILES CSCC[C@H]([NH3+])C(=O)[O-]
- S-adenosyl-L-methionine (MNXM1363767; chebi:59789), C15H23N6O5S, charge 1, SMILES C[S+](CC[C@H]([NH3+])C(=O)[O-])C[C@H]1O[C@@H](N2C=NC3=C2N=CN=C3N)[C@H](O)[C@@H]1O
- dAMP (MNXM432; chebi:58245), C10H12N5O6P, charge -2, SMILES NC1=NC=NC2=C1N=CN2[C@H]1C[C@H](O)[C@@H](COP(=O)([O-])[O-])O1
EC numbers: 5.3.99.13 (4'-phospho-dehydrooxetanocin synthase)

The same reaction in each source database:
- Rhea 81407: dAMP + S-adenosyl-L-methionine = 4'-phospho-dehydrooxetanocin + 5'-deoxyadenosine + L-methionine + H(+)
